# DEAD-box ATP-dependent RNA helicase 58
KEGG ortholog K29247
Symbol: RH58
EC: 5.6.2.7

## Genes in model organisms
- Arabidopsis thaliana (thale cress): AT5G19210
